# lytic cellulose monooxygenase (C4-dehydrogenating)
EC 1.14.99.56
Class: Oxidoreductases > Acting on paired donors, with incorporation or reduction of molecular oxygen > Miscellaneous
Systematic name: cellulose, hydrogen-donor:oxygen oxidoreductase (D-glucosyl 4-dehydrogenating)

Reaction:
  [(1->4)-beta-D-glucosyl]n+m + reduced acceptor + O2 = 4-dehydro-beta-D-glucosyl-[(1->4)-beta-D-glucosyl]n-1 + [(1->4)-beta-D-glucosyl]m + acceptor + H2O

Reactions in KEGG:
  Cellulose(n+m) + Reduced acceptor + Oxygen <=> 4-Dehydro-beta-D-glucosyl-[(1->4)-beta-D-glucosyl]n-1 + Cellulose(m) + Acceptor + H2O (R11747)

Substrates:
  [(1->4)-beta-D-glucosyl]n+m; reduced acceptor; O2

Products:
  4-dehydro-beta-D-glucosyl-[(1->4)-beta-D-glucosyl]n-1; [(1->4)-beta-D-glucosyl]m; acceptor; H2O

Comment:
  This copper-containing enzyme, found in fungi and bacteria, cleaves cellulose in an oxidative manner. The cellulose fragments that are formed contain a 4-dehydro-D-glucose residue at the non-reducing end. Some enzymes also oxidize cellulose at the C-1 position of the reducing end forming a D-glucono-1,5-lactone residue [cf. EC 1.14.99.54, lytic cellulose monooxygenase (C1-hydroxylating)].

Orthologs:
  lytic cellulose monooxygenase (C4-dehydrogenating) (K22033)
  lytic cellulose monooxygenase (C4-dehydrogenating) (K22032)

History:
  EC 1.14.99.56 created 2017

References:
  Beeson WT et al. Oxidative cleavage of cellulose by fungal copper-dependent polysaccharide monooxygenases. J Am Chem Soc 134:890-2 (2012) PMID:22188218
  Li X et al. Structural basis for substrate targeting and catalysis by fungal polysaccharide monooxygenases. Structure 20:1051-61 (2012) PMID:22578542
  Forsberg Z et al. Structural and functional characterization of a conserved pair of bacterial cellulose-oxidizing lytic polysaccharide monooxygenases. Proc Natl Acad Sci U S A 111:8446-51 (2014) PMID:24912171
  Borisova AS et al. Structural and Functional Characterization of a Lytic Polysaccharide Monooxygenase with Broad Substrate Specificity. J Biol Chem 290:22955-69 (2015) PMID:26178376
  Patel I et al. Salt-responsive lytic polysaccharide monooxygenases from the mangrove fungus Pestalotiopsis sp. NCi6. Biotechnol Biofuels 9:108 (2016) PMID:27213015
